L-threonine biosynthesis in Prochlorococcus marinus (strain MIT 9301)

Class: Amino-acid biosynthesis

Sub-pathway: L-threonine from L-aspartate
Step 4 of 5: Homoserine kinase, gene thrB (P9301_06211), UniProt A3PBW9, EC 2.7.1.39
  L-homoserine + ATP = O-phospho-L-homoserine + ADP + H(+) [RHEA:13985]
  Location: Cytoplasm
  Evidence for the pathway: by sequence model
